Glucosylated-Glucose-Acceptors (cpd27171) in ModelSEED biochemistry

formula C6H11O6R, charge 0; SMILES *OC1O[C@H](CO)[C@@H](O)[C@H](O)[C@H]1O

Synonyms: a glucosylated D-glucose acceptor; a glucosylated D-glucose donor

MetaCyc Glucosylated-Glucose-Acceptors

Consumed in:
- 7-hydroxy-2-indolinone-3-acetic acid + Glucosylated-Glucose-Acceptors <=> 7-(o-beta-glucopyranosyl)-2-oxindole-3-acetic acid + Non-Glucosylated-Glucose-Acceptors (rxn23842)
- Glucosylated-Glucose-Acceptors + IAA-Asp <=> IAA-Asp-N-Glc + Non-Glucosylated-Glucose-Acceptors (rxn25352, EC 2.4.1.-)
- Glucosylated-Glucose-Acceptors + IAA-Glu <=> IAA-Glu-N-Glc + Non-Glucosylated-Glucose-Acceptors (rxn25353, EC 2.4.1.-)
- Indoleacetate + Glucosylated-Glucose-Acceptors <=> IAA-N-Glc + Non-Glucosylated-Glucose-Acceptors (rxn25354, EC 2.4.1.-)
- Luteolin + Glucosylated-Glucose-Acceptors <=> H+ + Orientin + Non-Glucosylated-Glucose-Acceptors (rxn25359, EC 2.4.1.-)
- H+ + 2-indolinone-3-acetate + Glucosylated-Glucose-Acceptors <=> 1-O-{2-oxoindol-3-ylacetyl)-beta-D-glucopyranoside + Non-Glucosylated-Glucose-Acceptors (rxn25364, EC 2.4.1.-)
- 2-oxindole-3-acetyl-asp + Glucosylated-Glucose-Acceptors <=> OxIAA-Asp-N-Glc + Non-Glucosylated-Glucose-Acceptors (rxn25367, EC 2.4.1.-)
- OxIAA-Asp-N-Glc + Glucosylated-Glucose-Acceptors <=> OxIAA-Asp-N-Glc-Glc + Non-Glucosylated-Glucose-Acceptors (rxn25373, EC 2.4.1.-)
- 3-OH-2-oxindole-3-acetate + Glucosylated-Glucose-Acceptors <=> Dioxindole-3-Acetyl-3-O-hexoses + Non-Glucosylated-Glucose-Acceptors (rxn25381)
- H2O + Glucosylated-Glucose-Acceptors <=> beta-D-Glucose + Non-Glucosylated-Glucose-Acceptors (rxn37970, EC 3.2.1.21)
- Glucosylated-Glucose-Acceptors + IAA-Glu <=> IAA-Glu-N-Glc (rxn40794)
- OxIAA-Asp-N-Glc + Glucosylated-Glucose-Acceptors <=> OxIAA-Asp-N-Glc-Glc (rxn42746)
- Indoleacetate + Glucosylated-Glucose-Acceptors <=> IAA-N-Glc (rxn43052)
- 2-indolinone-3-acetate + Glucosylated-Glucose-Acceptors <=> 1-O-{2-oxoindol-3-ylacetyl)-beta-D-glucopyranoside (rxn44400)
- 3-OH-2-oxindole-3-acetate + Glucosylated-Glucose-Acceptors <=> 3-(-O-beta-glucosyl)-dioxindole-3-acetate (rxn46577)
- Glucosylated-Glucose-Acceptors + IAA-Asp <=> IAA-Asp-N-Glc (rxn47062)
- 7-hydroxy-2-indolinone-3-acetic acid + Glucosylated-Glucose-Acceptors <=> 7-(o-beta-glucopyranosyl)-2-oxindole-3-acetic acid (rxn47337)
- 2-oxindole-3-acetyl-asp + Glucosylated-Glucose-Acceptors <=> OxIAA-Asp-N-Glc (rxn48500)